MNXR156938: Exchange of N(8)-Acetylspermidine

Reaction: N(8)-acetylspermidine (MNXM1679) [side 1] = N(8)-acetylspermidine (MNXM1679) [side 2]
Mass and charge balanced. Transport between compartments.

The same reaction in each source database:
- BiGG EX_n8aspmd_e (Exchange of N(8)-Acetylspermidine): N8-Acetylspermidine [model boundary] = N8-Acetylspermidine [extracellular]
- BiGG N8ASPMDte (N (8)-Acetylspermidinium Transport, Cytosol): N8-Acetylspermidine [extracellular] = N8-Acetylspermidine [cytosol]
- VMH N8ASPMDte: N(8)-acetylspermidinium(2+) [cytosol] => N(8)-acetylspermidinium(2+) [extracellular]
